A KEGG ortholog group

## Reactions catalysed
dTDP-D-desosamine + Protomycinolide IV <=> Mycinamicin VIII + dTDP (R10876)

## Pathways
Biosynthesis of 12-, 14- and 16-membered macrolides (map00522)
Metabolic pathways (map01100)
Biosynthesis of secondary metabolites (map01110)

## Modules
Mycinamicin biosynthesis, malonyl-CoA + methylmalonyl-CoA => protomycinolide IV => mycinamicin II (M00934)

## Functional classification
KEGG Orthology (KO) > Brite Hierarchies > Protein families: metabolism > Polyketide biosynthesis proteins
Polyketide biosynthesis proteins > Polyketide tailoring proteins > Glycosyltransferase

This ortholog is protomycinolide IV desosaminyltransferase.
KEGG ortholog K24529
Symbol: mycB
EC: 2.4.1.-

## Cross-references
COG: COG1819

## References
Melancon CE 3rd et al. Characterization of tylM3/tylM2 and mydC/mycB pairs required for efficient glycosyltransfer in macrolide antibiotic biosynthesis. J Am Chem Soc 126:16726-7 (2004) doi:10.1021/ja043900e
